Pathway: L-leucine biosynthesis
Organism: Rickettsia bellii (strain RML369-C)

Class: Amino-acid biosynthesis

Sub-pathway: L-leucine from 3-methyl-2-oxobutanoate
Step 4 of 4: Probable branched-chain-amino-acid aminotransferase, gene ilvE (RBE_0741), UniProt Q1RIJ2, EC 2.6.1.42
  L-leucine + 2-oxoglutarate = 4-methyl-2-oxopentanoate + L-glutamate [RHEA:18321]
  L-isoleucine + 2-oxoglutarate = (S)-3-methyl-2-oxopentanoate + L-glutamate [RHEA:24801]
  L-valine + 2-oxoglutarate = 3-methyl-2-oxobutanoate + L-glutamate [RHEA:24813]
  Cofactors: pyridoxal 5'-phosphate
